YBX1: pathway-derived functional interactions
Reactome functional interaction network. Organism: Homo sapiens.

- YBX1 acts on [catalysis, same complex, shared input] ACIN1, AQR, BCAS2, BUD13, BUD31, C9ORF78, CACTIN, CASC3, CCAR1, CCDC12, CDC40, CDC5L, CHERP, CRNKL1, CTNNBL1, CWC15, CWC22, CWC25, CWC27, DDX41, DDX42, DDX46, DHX16, DHX35, DHX38, DHX8, DNAJC8, EIF4A3, FAM32A, FAM50A, GPATCH1, GPKOW, HSPA8, ISY1, LENG1, MAGOH, MAGOHB, MFAP1, NKAP, NSRP1, PHF5A, PLRG1, PNN, PPIE, PPIG, PPIL1, PPIL2, PPIL3, PPIL4, PPP1R8, PPWD1, PRCC, PRKRIP1, PRPF18, PRPF19, PRPF38A, PUF60, RBM17, RBM22, RBM5, RBM8A, RBMX2, RNF113A, RNPS1, SAP18, SDE2, SF3A1, SF3A2, SF3A3, SF3B1, SF3B2, SF3B3, SF3B4, SF3B5, SF3B6, SLU7, SMNDC1, SNIP1, SNRPA1, SNRPB2, SNRPN, SNW1, STEEP1, SYF2, TCERG1, U2SURP, UBL5, UPF3B, WBP4, WDR70, XAB2, YJU2, ZMAT2, ZNF830.
- YBX1 acts on [catalysis, shared input] CWF19L2, GCFC2, TFIP11.
- YBX1 acts on and is acted on by [catalysis, same complex, shared input] DHX15, PQBP1, SNRPB, SNRPD1, SNRPD2, SNRPD3, SNRPE, SNRPF, SNRPG, WBP11.
- YBX1 inhibits (-) and is acted on by [activation, inhibition] EP300, SP1.
- YBX1 is acted on by [activation, same complex, shared input] SMAD3, SMAD4.
- YBX1 is acted on by [activation] F2, IFNG, IFNGR1, IFNGR2, JAK1, JAK2.
- YBX1 is acted on by [catalysis] APH1A, APH1B, MAPK1, MAPK3, NCSTN, PSEN1, PSEN2, PSENEN.
- YBX1 is acted on by [expression control] FOS, MAX, MYC, NFYA, NFYB, SP2, USF1, USF2.
- YBX1 is functionally linked, without direction, to [same complex, shared input] ALYREF, DDX23, DDX39B, DDX5, DHX9, EFTUD2, GTF2F1, GTF2F2, HTATSF1, IK, LSM2, LSM3, LSM4, LSM5, LSM6, LSM7, LSM8, LUC7L3, MTREX, NCBP1, NCBP2, NOTCH3, POLR2A, POLR2B, POLR2C, POLR2D, POLR2E, POLR2F, POLR2G, POLR2H, POLR2I, POLR2J, POLR2K, POLR2L, PPIH, PRP4K, PRPF3, PRPF31, PRPF4, PRPF40A, PRPF6, PRPF8, RBM25, RBM39, RBM42, RBM7, RNPC3, SART1, SF1, SMU1, SNRNP200, SNRNP27, SNRNP40, SNRNP70, SNRPA, SNRPC, SNU13, SRRM1, SRRM2, SRRT, SRSF1, SRSF2, SRSF6, SRSF7, SUGP1, TXNL4A, U2AF1, U2AF1L4, U2AF2, USP39, ZCRB1, ZMAT5, ZRSR2.
- YBX1 is functionally linked, without direction, to [same complex] CD2BP2, CLP1, CPSF1, CPSF2, CPSF3, CPSF4, CPSF6, CPSF7, CSTF1, CSTF2, CSTF2T, CSTF3, ELAVL1, ELAVL2, FIP1L1, FUS, HNRNPA0, HNRNPA1, HNRNPA2B1, HNRNPA3, HNRNPC, HNRNPD, HNRNPF, HNRNPH1, HNRNPH2, HNRNPK, HNRNPL, HNRNPM, HNRNPR, HNRNPU, HNRNPUL1, NUDT21, PABPN1, PAPOLA, PCBP1, PCBP2, PCF11, PDCD7, PTBP1, RBMX, SNRNP25, SNRNP35, SNRNP48, SRSF11, SRSF3, SRSF4, SRSF5, SRSF9, SYMPK, WDR33.